Pathway figure: Metabolomic analysis in QFA of WT, db/db and Mpst−/− mice
Paper: Defective protein persulfidation is involved in obesity associated skeletal muscle dysfunction: role of SIRT-1. M. Smimmo, et al. Redox Biol. 2025 Jun;83(NA). PMC12124727, F3
Text mining of the figure suggests these Homo sapiens genes: PC, MPST, CAT, CBS

Caption: Metabolomic analysis in QFA of WT, db/db and Mpst−/− mice. a PC1 vs PC2 biplot derived from the PCA model performed on SKM pol ar metabolome data including three studied groups and eight metabolites involved in the H2S pathway. Keys: Wild type mice (WT, green, squares; n = 5), obese mice (db/db, pink, stars; n = 5), 3-mercaptopyruvate sulfurtransferase knock-out mice (Mpst−/−, red, diamonds; n = 5), metabolites (grey, dots). b In mammalian cells, the transsulfuration pathway (TSP) is a metabolic pathway that converts the amino acid l-methionine into l-cysteine. This pathway is crucial for the synthesis of sulfur compounds such as hydrogen sulfide (H2S), taurine, glutathione and 3-mercaptopyruvate (3-MP). The 3-MP is converted into H2S and pyruvate by the action of MPST. The reaction catalyzed by MPST comprises two successive sulfur transfer steps. In the first one, the sulfur atom is transferred from 3-MP to MPST, resulting in a cysteine persulfide intermediate (MPST-cys-S-SH) in the active site. In the second step-reaction, the sulfane sulfur is transferred to a thiophilic acceptor (depicted as R–SH), resulting in the regeneration of the MPST enzyme and a new persulfide product (RS-SH) from which H2S can be liberated. Similarly, the persulfidated MPST can react with reduced (thioredoxin) Trx realizing H2S and oxidized Trx. Abbreviation: CAT, cysteine aminotransferase; CBS, cystathionine beta-synthase; CDO cysteine dioxygenase; CSAD, cysteine sulfonic acid decarboxylase; CSE, cystathionine-γ-lyase; GS: glutathione synthase; HDD, hypotaurine dehydrogenase; MPST, 3-mercaptopyruvate sulfurtransferase; γ-GCS: Gamma-glutamylcysteine synthetase
